CTNNB1 (catenin (cadherin-associated protein), beta 1, 88kDa)
Signalling relations curated in SPIKE. Organism: Homo sapiens.

- Member of: Axin/GSK3  (complex); LEF/TCF-BETA CATENIN (complex); SMAD2-CTNNB1 (complex); CTNNB1-CDH1 (complex)
- Upstream: PRKN activates (+) CTNNB1 by ubiquitination [Morris 2010, PMID 20418918]
- Upstream: MIR200A inhibits (-) CTNNB1. Luciferase activity assay [Saydam 2009, PMID 19703993]
- Upstream: CSNK1A1 activates (+) CTNNB1 by phosphorylation [Medrek 2009, PMID 19244247]
- Upstream: CASP3 inhibits (-) CTNNB1 by proteolytic processing [Brancolini 1997, PMID 9348292]
- Upstream: CSNK2A1 activates (+) CTNNB1 by phosphorylation [Song 2003, PMID 12700239] [Bek 2002, PMID 12432063]
- Upstream: CK2 activates (+) CTNNB1 by phosphorylation [Bek 2002, PMID 12432063] [Song 2003, PMID 12700239]
- Upstream: CREBBP inhibits (-) CTNNB1 by physical interaction [Li 2007, PMID 17410209]
- Upstream: EP300 inhibits (-) CTNNB1 by physical interaction [Li 2007, PMID 17410209]
- Upstream: PP2A activates (+) CTNNB1 by phosphorylation. Dephosphorylation of some residues in ctnnb1 by PP2A eliminates the SCF(beta-TrCP) recognition site and blocks beta-catenin ubiquitin conjugation
by the beta-trcp that leads to its degredation. By acting to protect the E3 ligase binding site, APC ensures the ubiquitin conjugation of phosphorylated beta-catenin. [Su 2008, PMID 19061640]
- Upstream: APC2 inhibits (-) CTNNB1 by physical interaction [Nakagawa 1998, PMID 9823329]
- Upstream: CDH1 inhibits (-) CTNNB1 by physical interaction [Orsulic 1999, PMID 10085258]
- Upstream: SIAH1 inhibits (-) CTNNB1 by ubiquitination [Liu 2001, PMID 11389840]
- Upstream: PSEN1 activates (+) CTNNB1. Extracted automatically from Kegg XML filespath:hsa04310
- Upstream: GSK3B regulates (effect not stated) CTNNB1 by phosphorylation. Extracted automatically from Kegg XML filespath:hsa04310 [Nair 2008, PMID 18387957]
- Upstream: BTRC regulates (effect not stated) CTNNB1. Extracted automatically from Kegg XML filespath:hsa04310
- Upstream: EP300 activates (+) CTNNB1 by acetylation [Levy 2004, PMID 15060161]
- Upstream: CHD8 inhibits (-) CTNNB1 by physical interaction [Kobayashi 2002, PMID 11744694] [Thompson 2008, PMID 18378692]
- Upstream: CSNK1A1 inhibits (-) CTNNB1 by phosphorylation [Sinnberg 2010, PMID 20699366]
- Upstream: Foxos inhibits (-) the regulation of LEF/TCFs by CTNNB1 by physical interaction, acting on CTNNB1 [van der Vos 2008, PMID 18391971]
- Upstream: LEF/TCFs activates (+) CTNNB1 by physical interaction [Behrens 1996, PMID 8757136] [van der Vos 2008, PMID 18391971]
- Upstream: CTNNAs activates (+) CTNNB1. Extracted automatically from Kegg XML filespath:hsa04520
- Upstream: MET inhibits (-) CTNNB1. Extracted automatically from Kegg XML filespath:hsa04520
- Upstream: IGF1R inhibits (-) CTNNB1. Extracted automatically from Kegg XML filespath:hsa04520
- Upstream: INSR inhibits (-) CTNNB1. Extracted automatically from Kegg XML filespath:hsa04520
- Upstream: CDK6 inhibits (-) CTNNB1 by phosphorylation [Park 2007, PMID 17208333]
- Upstream: FGFR1 inhibits (-) CTNNB1. Extracted automatically from Kegg XML filespath:hsa04520
- Upstream: FER inhibits (-) CTNNB1. Extracted automatically from Kegg XML filespath:hsa04520
- Upstream: IQGAP1 inhibits (-) CTNNB1. Extracted automatically from Kegg XML filespath:hsa04520
- Upstream: PTPRF activates (+) CTNNB1. Extracted automatically from Kegg XML filespath:hsa04520
- Upstream: PTPN1 activates (+) CTNNB1. Extracted automatically from Kegg XML filespath:hsa04520
- Upstream: CREBBP activates (+) CTNNB1. Extracted automatically from Kegg XML filespath:hsa04520 [Li 2007, PMID 17410209]
- Upstream: SRC inhibits (-) CTNNB1. Extracted automatically from Kegg XML filespath:hsa04520
- Upstream: FYN inhibits (-) CTNNB1. Extracted automatically from Kegg XML filespath:hsa04520
- Upstream: PTPRM activates (+) CTNNB1. Extracted automatically from Kegg XML filespath:hsa04520
- Upstream: ACP1 activates (+) CTNNB1. Extracted automatically from Kegg XML filespath:hsa04520
- Upstream: PTPRB activates (+) CTNNB1. Extracted automatically from Kegg XML filespath:hsa04520
- Upstream: PP2A inhibits (-) the regulation of CTNNB1 by SCF-beta-TrCP by dephosphorylation, acting on CTNNB1 [Su 2008, PMID 19061640]
- Upstream: APC activates (+) the regulation of CTNNB1 by SCF-beta-TrCP by physical interaction, acting on CTNNB1 [Su 2008, PMID 19061640]
- Upstream: SCF-beta-TrCP inhibits (-) CTNNB1 by ubiquitination [Su 2008, PMID 19061640]
- Upstream: RUVBL1 regulates (effect not stated) CTNNB1. Extracted automatically from Kegg XML filespath:hsa04310
- Upstream: CTNNBIP1 inhibits (-) CTNNB1 by physical interaction. Extracted automatically from Kegg XML filespath:hsa04310 [Daniels 2002, PMID 12408825] [Tago 2000, PMID 10898789]
- Upstream: GNRHR activates (+) CTNNB1 [Gardner 2007, PMID 17717075]
- Upstream: ABL1 inhibits (-) CTNNB1 by phosphorylation [Colicelli 2010, PMID 20841568] [ 0, PMID 16099633]
- Upstream: NEK2 activates (+) CTNNB1 by phosphorylation [Bahmanyar 2008, PMID 18086858]
- Upstream: ABL1 activates (+) CTNNB1 by phosphorylation. targeting of phospho-Y489-beta-catenin to the nucleus [Colicelli 2010, PMID 20841568] [ 0, PMID 17618275]
- Upstream: GSK3B inhibits (-) CTNNB1 by phosphorylation [Nair 2008, PMID 18387957]
- Upstream: Src kinases regulates (effect not stated) CTNNB1 by transcription regulation [Kim 2008, PMID 18815812]
- Upstream: APC inhibits (-) CTNNB1 by physical interaction [Yang 2006, PMID 16798748]
- Upstream: PAK1 activates (+) CTNNB1 by phosphorylation [Zhu 2011, PMID 21822311]
- Upstream: NKD1 inhibits (-) CTNNB1 by physical interaction [Van Raay 2011, PMID 21490931]
- Downstream: CTNNB1 inhibits (-) DAPK2 by transcription regulation [Li 2009, PMID 18957423]
- Downstream: CTNNB1 activates (+) cytosk. stability [Hartsock 2008, PMID 17854762]
- Downstream: CTNNB1 activates (+) Foxos by dephosphorylation, acting on FOXO1 [Tothova 2007, PMID 17254970]
- Downstream: CTNNB1 activates (+) FOXO4 by physical interaction [Tothova 2007, PMID 17254970]
- Downstream: CTNNB1 activates (+) FOXO3B by physical interaction [Tothova 2007, PMID 17254970]
- Downstream: CTNNB1 activates (+) FOXO3 by physical interaction [Tothova 2007, PMID 17254970]
- Downstream: CTNNB1 activates (+) FOXO1 by physical interaction [Tothova 2007, PMID 17254970]
- Downstream: CTNNB1 activates (+) CREBBP by physical interaction [Takemaru 2000, PMID 10769018]
- Downstream: CTNNB1 activates (+) LEF/TCFs by transcription regulation, acting on TCF7L2 [van der Vos 2008, PMID 18391971] [Arce 2006, PMID 17143293]
- Downstream: CTNNB1 activates (+) CDH1. Extracted automatically from Kegg XML filespath:hsa04520
- Downstream: CTNNB1 regulates (effect not stated) CDH1. Extracted automatically from Kegg XML filespath:hsa04520
- Downstream: CTNNB1 regulates (effect not stated) CTNNAs. Extracted automatically from Kegg XML filespath:hsa04520
- Downstream: CTNNB1 regulates (effect not stated) SNAI2 by indirect. Extracted automatically from Kegg XML filespath:hsa04520
- Interacts with: CK2 (IP) [PMID 15951851]; FOXO3 [PMID 15905404]; FHL2 (IP) [PMID 16713569]; FGFR1 (IP) [PMID 11401320]; GLIS2 [PMID 17289029]; SMAD4 [PMID 12000714]; SMAD2 [PMID 12000714]; SMAD3 [PMID 12000714]; TBC1D8 (IP) [PMID 16306047]; LEF1 (Y2H) [PMID 17143293]; LGALS9 (IP) [PMID 17353931]; CDH1 (Y2H) [PMID 10085258, 11401320, 12640114, 17145710]; CDH2 [PMID 12604612, 17057644]; TCF7L2 (Y2H) [PMID 16442529, 17143293, 17145710]; TCF7 (Y2H) [PMID 16442529, 17143293]; TCF4 [PMID 11713475, 17318191]; NFKB1 (IP) [PMID 19358846]; PTPRU [PMID 19167335]; TGFBR2 [PMID 12000714]; BCL9 (Y2H) [PMID 11955446, 17145710]; TOP2A (Y2H) [PMID 17983804]; TMPO (IP) [PMID 16858403]; FOXO4 [PMID 15905404]; CTNNA1 (IP) [PMID 12640114]; ZFYVE9 (Y2H) [PMID 15231748]
- Interacts with: SIL1 (IP) [PMID 17353931]; MUC1 [PMID 14766232]; CHD8 (IP) [PMID 18378692]; EMD (IP) [PMID 16858403]; SKP1 (Y2H) [PMID 17145710]; APC (IP) [PMID 15327769, 17145710, 17318191]; SMARCA4 [PMID 11532957, 14964309]; SOX9 [PMID 15132997]; AR (IP) [PMID 10809237, 10987273, 12588987, 16713569]; ABL1 (IP) [PMID 17318191]; VCL [PMID 9405455]; ERBIN [PMID 12047349]; CTNNBIP1 (Y2H) [PMID 10898789, 12408824, 15893313, 17145710, 17353931]; LEO1 (Y2H) [PMID 16630820, 17145710, 17599057]; PARD3 (IP) [PMID 17057644]; CDC73 (Y2H) [PMID 16630820, 17145710]; AXIN1 (IP) [PMID 9734785, 12000790, 17318191]; HNF4A [PMID 12944908]; CDH10 [PMID 10861224]; CBY1 (IP) [PMID 16713569]; CAV2 [PMID 17785436]; NCOA2 (IP) [PMID 12588987]; CDH5 [PMID 17057644]; BTRC (Y2H) [PMID 10023660, 16376880, 17145710]; NDRG1 (Y2H) [PMID 17145710]
- Interacts with: PHB2 (Y2H) [PMID 17145710, 17353931]; PTPRG [PMID 19167335]; PTPRJ [PMID 19167335]; PTPRB [PMID 19167335]; PTPRC [PMID 19167335]; PTPN12 [PMID 19167335]; GSK3B (IP) [PMID 17318191]; HDAC1 (IP) [PMID 19166851]; PSEN1 (Y2H) [PMID 9632714, 11161700, 17145710]; HIC1 [PMID 16724116]; PIN1 (IP) [PMID 16713569]; PKP4 [PMID 12047349]; RUNX3 [PMID 18772112]